Pathway or functional system: NADH dehydrogenase
Organism: Bacteria and Archaea
Source: COG database 2024

Orthologous groups:
- NuoB: NADH:ubiquinone oxidoreductase 20 kD subunit (chain B) or related Fe-S oxidoreductase (COG0377; category energy production and conversion; PMID 25941396; PDB 2FUG)
- NuoD: NADH:ubiquinone oxidoreductase 49 kD subunit (chain D) (COG0649; category energy production and conversion; PDB 2FUG)
- NuoK: NADH:ubiquinone oxidoreductase subunit 11 or 4L (chain K) (COG0713; category energy production and conversion; PDB 4HE8)
- NuoA: NADH:ubiquinone oxidoreductase subunit 3 (chain A) (COG0838; category energy production and conversion; PDB 3RKO)
- NuoJ: NADH:ubiquinone oxidoreductase subunit 6 (chain J) (COG0839; category energy production and conversion; PDB 4HE8)
- NuoC: NADH:ubiquinone oxidoreductase 27 kD subunit (chain C) (COG0852; category energy production and conversion)
- NuoH: NADH:ubiquinone oxidoreductase subunit 1 (chain H) (COG1005; category energy production and conversion; PDB 6HUM)
- NuoN: NADH:ubiquinone oxidoreductase subunit 2 (chain N) (COG1007; category energy production and conversion; PDB 4HE8)
- NuoM: NADH:ubiquinone oxidoreductase subunit 4 (chain M) (COG1008; category energy production and conversion; PDB 6HUM)
- NuoL: NADH:ubiquinone oxidoreductase subunit 5 (chain L)/Na+/H+ antiporter, MnhA subunit/Na+:bicarbonate transporter, MpsA subunit (COG1009; category energy production and conversion; PMID 25448817, 34287032; PDB 3RKO_L)
- NuoG: NADH dehydrogenase/NADH:ubiquinone oxidoreductase 75 kD subunit (chain G) (COG1034; category energy production and conversion; PDB 1C4A)
- NuoI: Formate hydrogenlyase subunit 6/NADH:ubiquinone oxidoreductase 23 kD subunit (chain I) (COG1143; category energy production and conversion)
- NuoF: NADH:ubiquinone oxidoreductase, NADH-binding 51 kD subunit (chain F) (COG1894; category energy production and conversion; PDB 2FUG)
- NuoE: NADH:ubiquinone oxidoreductase 24 kD subunit (chain E) (COG1905; category energy production and conversion; PDB 5XF9)
- NDUFA12: NADH:ubiquinone oxidoreductase NDUFA12 subunit (Leigh syndrome) (COG3761; category energy production and conversion)
